Reaction: formate (CHEBI:15740) + menaquinone (CHEBI:16374) + hydron (CHEBI:15378) => carbon dioxide (CHEBI:16526) + menaquinol (CHEBI:18151)

Mechanism proposal 1 (rating 1 of 3): Formate displaces the selenate group of Se-Cys196(alpha) from the Mo(VI) centre. His197(alpha) accepts a proton from formate, which leads to the formation of carbon dioxide (possibly via a selenium-carboxylated intermediate) and the reduction of the molybdenum centre to Mo(IV). The selenate group then re-coordinates to the metal centre. An electron is passed down a chain of iron-sulfur centres in the order FeS-0, FeS-1, FeS-4, FeS-2 and then FeS-3. It is transferred to haem bp, haem bc and then His169(gamma). Menaquinone accepts the electron from His169(gamma) and a proton through a water chain to form menasemiquinone. Mo(V) donates another electron and menasemiquinone is reduced to menaquinol and accepts a proton from His169(gamma). Menaquinol is released and His169(gamma) is protonated through a water channel.
Step 1. Formate displaces Sec196 and coordinates to the Mo(VI) centre.
Step 2. His197 accepts a proton from formate, forming carbon dioxide and reducing the Mo centre to Mo(IV). The proton abstraction may proceed via a selenium-carboxylated intermediate. Following this step Sec196 re-coordinates to the metal centre.
Step 3. An electron is passed down a chain of iron-sulfur centres in the alpha then beta subunit of the protein.
Step 4. The electron is then transferred to haem bp, haem bc, His169 then accepted by menaquinone in the gamma subunit of the protein. The oxygen accepts a proton through a water chain to form a radical menasemiquinone intermediate.The O1 atom of menaquinone accepts a hydrogen bond from His169.
Step 5. Mo(V) donates another electron which is transferred through the iron sulfur clusters and haem cofactors to menasemiquinone. Mo(V) is oxidised to regenerate Mo(VI) and menasemiquinone is reduced.
Step 6. The alkoxide accepts a proton from His169 and menaquinol is released. Deprotonated His169 is very unstable so it is immediately reprotonated via an extended water channel.
Chemical components: overall product formed, electron transfer, intermediate formation, decarboxylation, electron relay, coordination to a metal ion, decoordination from a metal ion, proton transfer
References: (PMID:16830149); (PMID:11884747); (PMID:11289300)

Catalytic residues:
- Sec196 (Sec196 in PDB 1kqf chain A, CATH 3.40.228.10): covalently attached, metal ligand, nucleofuge
- His197 (His197 in PDB 1kqf chain A, CATH 3.40.228.10): 
- His169 (His169 in PDB 1kqf chain C, CATH 1.20.950.20): hydrogen bond donor, proton acceptor, proton donor, single electron acceptor, single electron donor, single electron relay

The enzyme is formate dehydrogenase (nitrate-inducible) (EC 1.17.5.3), M-CSA entry 563. Reference protein: fdnG (P24183) of Escherichia coli (strain K12); fdnH (P0AAJ3) of Escherichia coli (strain K12); fdnI (P0AEK7) of Escherichia coli (strain K12).
Formate dehydrogenase-N (Fdn-N) isolated from Escherichia coli catalyses the oxidation of formate to carbon dioxide and a proton, coupled to the reduction of menaquinone to menaquinol. Fdn-N is involved in nitrate respiration and forms a redox loop with dissimilatory nitrate reductase (Nar). Together they pump protons across the membrane by reducing menaquinone at Fdn-N (taking up protons from the cytoplasm) and oxidising menaquinol at Nar, (releasing protons into the periplasm). They also generate a membrane potential by moving electrons from Fdn-N to Nar. Fdn-N contains an active site for formate oxidation (alpha subunit) and an active site for menaquinone reduction (gamma subunit). They are linked by a redox chain containing two haem groups (gamma), five [4Fe-4S] clusters (FeS-0 in alpha and FeS-1 to FeS-4 in beta) and a molybdenum(VI) ion coordinated to two molybdopterin-guanine dinucleotides, the selenate group from Se-Cys196(alpha) and a hydroxide ion (alpha).
